Clxn (MGI:MGI:1914043)
Organism: Mus musculus
Type: Gene Ontology causal activity model

Annotated activities:
- Clxn has beta-tubulin binding [GO_REF:0000008]
- Clxn has calcium ion binding [GO_REF:0000008]
- Clxn has calcium-dependent outer dynein arm binding [GO_REF:0000008]
- Clxn has cytoskeletal motor regulator activity [GO_REF:0000008]
- Clxn has dynein heavy chain binding [GO_REF:0000008]
- Clxn acts causally upstream of or within cell chemotaxis [GO_REF:0000008]
- Clxn acts causally upstream of or within regulation of flagellated sperm motility [GO_REF:0000008]
- Clxn acts causally upstream of or within cilium-dependent cell motility [GO_REF:0000008]
Other statements:
- Clxn (located in 9+2 motile cilium) [GO_REF:0000008]
- Clxn (located in axoneme) [GO_REF:0000008]